Reaction: 3-hydroxy-(5Z)-hexenoyl-CoA = (2E,5Z)-hexadienoyl-CoA + H2O
Not balanced or not checked.

The same reaction in each source database:
- BiGG: 3-hydroxy-(5Z)-hexenoyl-CoA = H2O H2O + (2E,5Z)-hexadienoyl-CoA

Names: Enoyl-CoA hydratase (6:2(2E,5Z))

Source identifiers: BiGG ECH62_2E5Z_m
MetaNetX MNXR156080
